OVOL2 acts upstream of the PRDM16-C/EBPbeta-PGC-1alpha-PPARgamma cascade and CIDEA-LXRalpha derepression controlling UCP1 in brown/beige adipocytes (Mouse)
GO-CAM causal activity model. Organism: Mus musculus.
Curated with GO AI HUB. Mouse: OVOL2 acts upstream of the PRDM16-C/EBPbeta-PGC-1alpha-PPARgamma cascade and CIDEA-mediated derepression of LXRalpha that control UCP1 in thermogenic adipocytes; mouse counterpart of human gomodel:6ab067da00010184.

Activities in causal order:
1. transcription regulator inhibitor activity, enabled by Cidea [sequence similarity: GO_REF:0000024]
   input: Nr1h3 [GO_REF:0000024]
   occurs in: nucleus [GO_REF:0000024]
   part of: positive regulation of cold-induced thermogenesis [GO_REF:0000024]
   directly negatively regulates (-) step 2 (Nr1h3 nuclear receptor activity) [sequence similarity: GO_REF:0000024]

2. nuclear receptor activity, enabled by Nr1h3 [sequence similarity: GO_REF:0000024]
   input: Ucp1 [GO_REF:0000024]
   occurs in: nucleus [GO_REF:0000024]
   part of: negative regulation of cold-induced thermogenesis [GO_REF:0000024]
   indirectly negatively regulates (-) step 8 (Ucp1 proton transmembrane transporter activity) [sequence similarity: GO_REF:0000024]

3. DNA-binding transcription repressor activity, RNA polymerase II-specific, enabled by Ovol2 [direct assay: PMID 28455959]
   occurs in: nucleus [PMID 36228616]
   part of: positive regulation of cold-induced thermogenesis [PMID 36228616]
   is causally upstream of, positive effect (+) step 4 (Prdm16 transcription coactivator activity) [mutant phenotype: PMID 36228616]

4. transcription coactivator activity, enabled by Prdm16 [direct assay: PMID 19641492]
   input: Cebpb [PMID 19641492]
   occurs in: nucleus [PMID 19641492]
   part of: positive regulation of brown fat cell differentiation (part of positive regulation of cold-induced thermogenesis) [PMID 19641492]
   directly positively regulates (+) step 5 (Cebpb DNA-binding transcription activator activity, RNA polymerase II-specific) [direct assay: PMID 19641492]

5. DNA-binding transcription activator activity, RNA polymerase II-specific, enabled by Cebpb [direct assay: PMID 17584738]
   input: Ppargc1a [PMID 17584738]
   occurs in: nucleus [PMID 17584738]
   part of: positive regulation of cold-induced thermogenesis [PMID 17584738]
   indirectly positively regulates (+) step 6 (Ppargc1a transcription coactivator activity) [mutant phenotype: PMID 17584738]

6. transcription coactivator activity, enabled by Ppargc1a [direct assay: PMID 9529258]
   input: Pparg [PMID 9529258]
   occurs in: nucleus [PMID 9529258]
   part of: positive regulation of cold-induced thermogenesis [PMID 9529258]
   directly positively regulates (+) step 7 (Pparg nuclear receptor activity) [direct assay: PMID 9529258]

7. nuclear receptor activity, enabled by Pparg [direct assay: PMID 8668156]
   input: Ucp1 [PMID 8668156]
   occurs in: nucleus [PMID 8668156]
   part of: positive regulation of cold-induced thermogenesis [PMID 8668156]
   indirectly positively regulates (+) step 8 (Ucp1 proton transmembrane transporter activity) [direct assay: PMID 8668156]

8. proton transmembrane transporter activity, enabled by Ucp1 [direct assay: PMID 23063128]
   occurs in: mitochondrial inner membrane [PMID 23063128]
   part of: cold-induced thermogenesis [PMID 9139827]

Gene products: Cebpb, Cidea, Nr1h3, Ovol2, Pparg, Ppargc1a, Prdm16, Ucp1